L-methionine (R)-S-oxide reductase
KEGG ortholog K08968
Symbol: msrC
EC: 1.8.4.14

Reactions catalysed:
* L-Methionine + Thioredoxin disulfide + H2O <=> L-Methionine S-oxide + Thioredoxin (R02025)

Pathways:
* Cysteine and methionine metabolism (map00270)
* Metabolic pathways (map01100)

Functional classification:
* Enzymes > 1. Oxidoreductases > 1.8  Acting on a sulfur group of donors > 1.8.4  With a disulfide as acceptor > 1.8.4.14  L-methionine (R)-S-oxide reductase

Genes in model organisms:
* Saccharomyces cerevisiae (budding yeast): YKG9
* Escherichia coli K-12 MG1655: msrC
* Bacillus subtilis subsp. subtilis 168: ytsP
* Pseudomonas aeruginosa PAO1: PA2822

Cross-references:
* COG: COG1956
* GO: 0033745

References:
* Le DT et al. Functional analysis of free methionine-R-sulfoxide reductase from Saccharomyces cerevisiae. J Biol Chem 284:4354-64 (2009) doi:10.1074/jbc.M805891200
* Lin Z et al. Free methionine-(R)-sulfoxide reductase from Escherichia coli reveals a new GAF domain function. Proc Natl Acad Sci U S A 104:9597-602 (2007) doi:10.1073/pnas.0703774104
